Pathway: 3-deoxy-D-manno-octulosonate biosynthesis
Organism: Desulfotalea psychrophila (strain LSv54 / DSM 12343)

Class: Carbohydrate biosynthesis

Sub-pathway: 3-deoxy-D-manno-octulosonate from D-ribulose 5-phosphate
Step 2 of 3: 2-dehydro-3-deoxyphosphooctonate aldolase, gene kdsA (DP0765), UniProt Q6AQ79, EC 2.5.1.55
  D-arabinose 5-phosphate + phosphoenolpyruvate + H2O = 3-deoxy-alpha-D-manno-2-octulosonate-8-phosphate + phosphate [RHEA:14053]
  Location: Cytoplasm
  Evidence for the pathway: by sequence model
